7alpha-hydroxycholest-4-en-3-one (Homo sapiens): relations recorded in HumanCyc
Pathway Commons derived these pairs by rule from the database's reactions. Any PMIDs belong to those reactions, and may not test the pair.

7alpha-hydroxycholest-4-en-3-one is produced from 7alpha-hydroxy-5beta-cholestan-3-one; 7alpha-hydroxycholesterol [PMID 11067870, 12679481].
7alpha-hydroxycholest-4-en-3-one is used to produce 7alpha,12alpha-dihydroxycholest-4-en-3-one [PMID 1400444, 10051404].